# Fructose-bisphosphate aldolase class 2 (fbaA, b2925, UniProt P0AB71); also called FBP aldolase, FBPA, Fructose-1,6-bisphosphate aldolase, Fructose-bisphosphate aldolase class II

Organism: Escherichia coli K-12 MG1655
EC: 4.1.2.13
General function: Involved in catalytic activity
Specific function: Catalyzes the aldol condensation of dihydroxyacetone phosphate (DHAP or glycerone-phosphate) with glyceraldehyde 3- phosphate (G3P) to form fructose 1,6-bisphosphate (FBP) in gluconeogenesis and the reverse reaction in glycolysis

## Reactions
Fructose 1,6-bisphosphate <=> D-Glyceraldehyde 3-phosphate + Dihydroxyacetone phosphate
D-Glyceraldehyde 3-phosphate + Dihydroxyacetone phosphate => Fructose 1,6-bisphosphate
Fructose 1,6-bisphosphate => Dihydroxyacetone phosphate + D-Glyceraldehyde 3-phosphate
Sedoheptulose 1,7-bisphosphate => D-Erythrose 4-phosphate + Glycerone phosphate

## Metabolites
beta-D-Fructose 1,6-bisphosphate; D-Erythrose 4-phosphate; D-Glyceraldehyde; D-Glyceraldehyde 3-phosphate; Dihydroxyacetone phosphate; Fructose 1,6-bisphosphate; Fructose 1-phosphate; Sedoheptulose 1,7-bisphosphate

## Gene Ontology
Function: aldehyde-lyase activity; binding; carbon-carbon lyase activity; catalytic activity; cation binding; fructose-bisphosphate aldolase activity; ion binding; lyase activity; metal ion binding; transition metal ion binding; zinc ion binding
Process: alcohol metabolic process; glucose catabolic process; glucose metabolic process; glycolysis; hexose metabolic process; metabolic process; monosaccharide metabolic process; small molecule metabolic process

## References
PMID 2649077, PMID 2546007, PMID 8436219, PMID 9278503, PMID 8836102, PMID 8939754, PMID 12595741, PMID 10080900, PMID 16738553, PMID 9298646, PMID 9600841, PMID 10712619, PMID 18723842